has1 (ZFIN:ZDB-GENE-040218-2)
Organism: Danio rerio
Type: Gene Ontology causal activity model

Annotated activities:
- has1 has hyaluronan synthase activity [PMID 14729574]
- has1 acts causally upstream of or within hyaluronan biosynthetic process [PMID 14729574]
Other statements:
- has1 (located in membrane) [PMID 14729574]